Reaction: NADH (MNXM10) + H(+) (MNXM1) + dihydroxyacetone phosphate (MNXM77) = sn-glycerol 1-phosphate (MNXM727062) + NAD(+) (MNXM8)
Mass and charge balanced.
Compounds:
- NADH (MNXM10; chebi:57945), C21H27N7O14P2, charge -2, SMILES NC(=O)C1=CN([C@@H]2O[C@H](COP(=O)([O-])OP(=O)([O-])OC[C@H]3O[C@@H](N4C=NC5=C4N=CN=C5N)[C@H](O)[C@@H]3O)[C@@H](O)[C@H]2O)C=CC1
- H(+) (MNXM1; mnx:PROTON), H, charge 1, SMILES [H+]
- dihydroxyacetone phosphate (MNXM77; chebi:57642), C3H5O6P, charge -2, SMILES O=C(CO)COP(=O)([O-])[O-]
- sn-glycerol 1-phosphate (MNXM727062; chebi:57685), C3H7O6P, charge -2, SMILES O=P([O-])([O-])OC[C@@H](O)CO
- NAD(+) (MNXM8; chebi:57540), C21H26N7O14P2, charge -1, SMILES NC(=O)C1=CC=C[N+]([C@@H]2O[C@H](COP(=O)([O-])OP(=O)([O-])OC[C@H]3O[C@@H](N4C=NC5=C4N=CN=C5N)[C@H](O)[C@@H]3O)[C@@H](O)[C@H]2O)=C1

The same reaction in each source database:
- BiGG: Nicotinamide adenine dinucleotide + Glycerol 1-phosphate = Dihydroxyacetone phosphate + H+ + Nicotinamide adenine dinucleotide - reduced
- KEGG: sn-Glycerol 1-phosphate + NAD+ <=> Glycerone phosphate + NADH + H+
- Rhea: sn-glycerol 1-phosphate + NAD(+) = dihydroxyacetone phosphate + NADH + H(+)
- SABIO-RK: NAD+ + sn-Glycerol 1-phosphate = Glycerone phosphate + NADH + H+
- ModelSEED: NAD + DL-Glyceryl 1-phosphate = NADH + H+ + Glycerone-phosphate

Names: sn-glycerol-1-phosphate:NAD 2-oxidoreductase; sn-Glycerol-1-phosphate:NAD 2-oxidoreductase; AraM; G-1-P dehydrogenase; Gro1PDH; R05679; glycerol-1-phosphate dehydrogenase (NAD); glycerol-1-phosphate dehydrogenase [NAD(P)+]; sn-glycerol-1-phosphate dehydrogenase; sn-glycerol-1-phosphate:NAD(P)+ 2-oxidoreductase; sn-glycerol-1-phosphate:NAD+ oxidoreductase
EC numbers: 1.1.1.261 (sn-glycerol-1-phosphate dehydrogenase)
Source identifiers: BiGG G1PDH, KEGG R05679, Rhea 21412, SABIO-RK 5275, ModelSEED rxn15545
MetaNetX MNXR99843
